Enzyme: stemod-13(17)-ene synthase
EC 4.2.3.34
Class: Lyases > Carbon-oxygen lyases > Acting on phosphates
Systematic name: 9alpha-copalyl-diphosphate diphosphate-lyase [stemod-13(17)-ene-forming]
Also called: OsKSL11; stemodene synthase

Reaction
  9alpha-copalyl diphosphate = stemod-13(17)-ene + diphosphate

Reactions in KEGG
  9alpha-Copalyl diphosphate <=> Stemod-13(17)-ene + Diphosphate (R09116)

Substrates
  9alpha-copalyl diphosphate

Products
  stemod-13(17)-ene; diphosphate

Pathways
  Diterpenoid biosynthesis (map00904)
  Biosynthesis of secondary metabolites (map01110)

Comment
  This enzyme catalyses the committed step in the biosynthesis of the stemodane family of diterpenoid secondary metabolites, some of which possess mild antiviral activity. The enzyme also produces stemod-12-ene and stemar-13-ene as minor products.

Orthologs
  stemod-13(17)-ene synthase (KSL11, K14045)

History
  EC 4.2.3.34 created 2008

References
  Morrone D et al. An unexpected diterpene cyclase from rice: functional identification of a stemodene synthase. Arch Biochem Biophys 448:133-40 (2006) PMID:16256063
